# 6-Dehydro-D-glucose
KEGG compound C22508
Also called: 6-Oxo-Glc; 6-Oxo-D-quinovose

Properties
- Formula: C6H10O6
- Exact mass: 178.0477
- Mol weight: 178.14

Reactions
- D-Glucose + NADP+ <=> 6-Dehydro-D-glucose + NADPH + H+ (R12997, EC 1.1.1.432)
- Sulfoquinovose + Reduced FMN + Oxygen <=> 6-Dehydro-D-glucose + FMN + Sulfite + H2O (R13017, EC 1.14.14.181)
- 6-Sulfo-alpha-D-quinovose + Reduced FMN + Oxygen <=> 6-Dehydro-D-glucose + FMN + Sulfite + H2O (R13569, EC 1.14.14.181)
- 6-Sulfo-beta-D-quinovose + Reduced FMN + Oxygen <=> 6-Dehydro-D-glucose + FMN + Sulfite + H2O (R13570, EC 1.14.14.181)

Pathways
- Sulfoquinovose metabolism (map00566)
- Metabolic pathways (map01100)

Modules
- Sulfoquinovose degradation, sulfoquinovose => glucose (M01051)

Cross-references
- PubChem: 497619867
